Organism: Francisella tularensis subsp. holarctica (strain FTNF002-00 / FTA)

Member: D-alanine--D-alanine ligase, gene ddl (FTA_2017), UniProt A7NET9, EC 6.3.2.4
  2 D-alanine + ATP = D-alanyl-D-alanine + ADP + phosphate + H(+) [RHEA:11224]
  Cofactors: Mg(2+), Mn(2+)
  Location: Cytoplasm
  Function: Cell wall formation.
  Evidence for the pathway: by sequence model
Member: Phospho-N-acetylmuramoyl-pentapeptide-transferase, gene mraY (FTA_1703), UniProt A7NDX5, EC 2.7.8.13
  UDP-N-acetyl-alpha-D-muramoyl-L-alanyl-gamma-D-glutamyl-meso-2,6-diaminopimeloyl-D-alanyl-D-alanine + di-trans,octa-cis-undecaprenyl phosphate = di-trans,octa-cis-undecaprenyl diphospho-N-acetyl-alpha-D-muramoyl-L-alanyl-D-glutamyl-meso-2,6-diaminopimeloyl-D-alanyl-D-alanine + UMP [RHEA:28386]
  Cofactors: Mg(2+)
  Location: Cell inner membrane; Multi-pass membrane protein
  Evidence for the pathway: by sequence model
Member: UDP-N-acetylmuramate--L-alanine ligase, gene murC (FTA_0188), UniProt A7N9L2, EC 6.3.2.8
  UDP-N-acetyl-alpha-D-muramate + L-alanine + ATP = UDP-N-acetyl-alpha-D-muramoyl-L-alanine + ADP + phosphate + H(+) [RHEA:23372]
  Location: Cytoplasm
  Function: Cell wall formation.
  Evidence for the pathway: by sequence model
Member: UDP-N-acetylmuramoylalanine--D-glutamate ligase, gene murD (FTA_1702), UniProt A7NDX4, EC 6.3.2.9
  UDP-N-acetyl-alpha-D-muramoyl-L-alanine + D-glutamate + ATP = UDP-N-acetyl-alpha-D-muramoyl-L-alanyl-D-glutamate + ADP + phosphate + H(+) [RHEA:16429]
  Location: Cytoplasm
  Function: Cell wall formation. Catalyzes the addition of glutamate to the nucleotide precursor UDP-N-acetylmuramoyl-L-alanine (UMA).
  Evidence for the pathway: by sequence model
Member: UDP-N-acetylglucosamine--N-acetylmuramyl-(pentapeptide) pyrophosphoryl-undecaprenol N-acetylglucosamine transferase, gene murG (FTA_1498), UniProt A7NDC0, EC 2.4.1.227
  di-trans,octa-cis-undecaprenyl diphospho-N-acetyl-alpha-D-muramoyl-L-alanyl-D-glutamyl-meso-2,6-diaminopimeloyl-D-alanyl-D-alanine + UDP-N-acetyl-alpha-D-glucosamine = di-trans,octa-cis-undecaprenyl diphospho-[N-acetyl-alpha-D-glucosaminyl-(1->4)]-N-acetyl-alpha-D-muramoyl-L-alanyl-D-glutamyl-meso-2,6-diaminopimeloyl-D-alanyl-D-alanine + UDP + H(+) [RHEA:31227]
  Location: Cell inner membrane; Peripheral membrane protein; Cytoplasmic side
  Evidence for the pathway: by sequence model

Pathway: peptidoglycan biosynthesis (cell wall biogenesis) in Francisella tularensis subsp. holarctica (strain FTNF002-00 / FTA).
